Pathway: LPS lipid A biosynthesis
Organism: Thermus thermophilus (strain ATCC BAA-163 / DSM 7039 / HB27)

Class: Bacterial outer membrane biogenesis

Member: Bifunctional protein GlmU, gene glmU (TT_C0017), UniProt Q72LP1, EC 2.7.7.23, 2.3.1.157
  alpha-D-glucosamine 1-phosphate + acetyl-CoA = N-acetyl-alpha-D-glucosamine 1-phosphate + CoA + H(+) [RHEA:13725]
  N-acetyl-alpha-D-glucosamine 1-phosphate + UTP + H(+) = UDP-N-acetyl-alpha-D-glucosamine + diphosphate [RHEA:13509]
  Cofactors: Mg(2+)
  Location: Cytoplasm
  Function: Catalyzes the last two sequential reactions in the de novo biosynthetic pathway for UDP-N-acetylglucosamine (UDP-GlcNAc). The C-terminal domain catalyzes the transfer of acetyl group from acetyl coenzyme A to glucosamine-1-phosphate (GlcN-1-P) to produce N-acetylglucosamine-1-phosphate (GlcNAc-1-P), which is converted into UDP-GlcNAc by the transfer of uridine 5-monophosphate (from uridine 5-triphosphate), a reaction catalyzed by the N-terminal domain.
  Evidence for the pathway: by sequence model
